# CILK1 (ciliogenesis associated kinase 1)

Organism: Homo sapiens
Source: PhosphoSitePlus regulatory sites

Modified sites with a known effect (2):
- Y15 phosphorylation: RQLGDGTyGSVLLGR | domain Pkinase | function: intracellular localization; enzymatic activity, inhibited | process: signaling pathway regulation | PMID 30782830
- T157 phosphorylation: IRSKPPYtDYVSTRW | domain Pkinase | function: intracellular localization | process: cytoskeletal reorganization | note: induces IFT accumulation at cilia tips | PMID 32732286

Protein type: EC 2.7.11.22; KINASE; Kinase, protein; Protein kinase, CMGC; Protein kinase, Ser/Thr (non-receptor)
UniProt: Q9UPZ9
